Pathway figure: Potential mechanisms underlying the inhibitory effects of magnesium on vascular calcification
Paper: Magnesium and Vascular Calcification in Chronic Kidney Disease: Current Insights. Shari J. Zaslow, et al. Int J Mol Sci. 2024 Jan;25(2). PMC10816532, F3
Possible Homo sapiens genes, matched automatically to the figure's text: CASR, TRPM7, CTNNB1

Caption: Overview of the potential mechanisms underlying the inhibitory effects of magnesium on vascular calcification. In chronic kidney disease (CKD), imbalances in calcification inhibitors and inducers promote the formation of amorphous calcium/phosphate particles (ACPs). These particles nucleate and mature into hydroxyapatite crystals, which are crucial for the osteogenic differentiation of vascular smooth muscle cells (VSMC). Mg demonstrates inhibitory effects on hydroxyapatite formation, and studies suggest it also hinders vascular calcification by influencing the maturation of calciprotein particles 2 (CPP2), which also induces the transformation of VSMCs into an osteogenic phenotype, ultimately contributing to vascular calcification. In addition, since CPP2 consists of a crystalline hydroxyapatite core, it is possible that the prevention of hydroxyapatite crystal formation by Mg might also contribute, at least in part, to its effects on CPP2-mediated vascular calcification. The anti-calcifying effects of Mg also involve decreased expression of osteogenic transcription factors and the prevention of the loss of calcification inhibitors. Mechanistically, the divalent cation channel transient receptor potential melastatin 7 (TRPM7), a major Mg channel in VSMCs, plays an important role in the development of calcification. Mg uptake by TRPM7 inhibits the Wnt/β-catenin signaling pathway, which is known to regulate genes promoting VSMC osteogenic differentiation. Additionally, Mg prevents high phosphate-induced VSMC osteogenic differentiation by activating the calcium-sensing receptor (CaSR), which acts as a calcimimetic to reduce vascular calcification. MicroRNA modulation is another potential mechanism, with Mg counteracting the disrupted expression of specific microRNAs (i.e., 30b, 133a, and 143) promoted by high phosphate levels, contributing to the inhibition of vascular calcification
